MQC system
The Disrupted Mitochondrial Quality Control Network: A Unifying Mechanism and Therapeutic Target for Chemotherapy-Induced Multi-Organ Toxicity. Yaling Li, et al. Biology (Basel). 2026 Feb;15(3). PMC12897234, F1

Schematic representation of the MQC system. (a) MB: Nuclear-localized PGC-1α is synergistically activated by AMPK (via phosphorylation) and SIRT1 (via deacetylation), which in turn induces the expression of transcription factors including ERRS, PPARs, and NRF1/2. These transcription factors promote the synthesis of mitochondrial TFAM; upon translocation into mitochondria, TFAM regulates the replication and transcription of mtDNA, ultimately sustaining the homeostasis of mitochondrial protein synthesis and mitochondrial function. (b) Mitochondrial dynamics: Mitochondrial fission is primarily mediated by Drp1. Drp1 is recruited to mitochondrial fission sites via outer membrane anchoring proteins (e.g., Mff, Fis1, MiD49/51), where it oligomerizes into helical structures to constrict and ultimately sever the mitochondrial membrane. This process is additionally modulated by ubiquitin ligase complexes such as CRL2^(FEM1B), which fine-tune mitochondrial dynamic homeostasis by degrading regulatory factors including TOM20. Mitochondrial fusion is mediated by Mfn1/2, which governs outer mitochondrial membrane fusion, and Opa1, responsible for inner mitochondrial membrane fusion. Notably, the degradation of RecQ1 also contributes to the regulatory modulation of this process. (c) Mitophagy: Ub-dependent pathways: Ubiquitination mediated by the Pink1–Parkin axis, in conjunction with molecules including TAX1BP1 and SUMO1, recruits LC3 and P62 to form autophagosomes. Ub-independent pathways: Molecules such as AMBRA1 and FUNDC1 directly recruit LC3 to initiate autophagy. Ultimately, autophagosomes fuse with lysosomes, leading to the degradation of damaged mitochondria. (d) Mitochondrial proteostasis: Mitochondrial proteostasis is regulated by full-process control of protein translocation (TOM/TIM23), folding (HSP60/10, LONP1), and degradation. UPRmt (ATF5, ATF4, CHOP) and antioxidant SOD2 jointly sustain mitochondrial protein function and redox homeostasis. (e) This schematic illustrates mitocytosis, a migrasome-mediated mitochondrial quality control process that couples mitochondrial homeostasis with cell migration: in a migratory cell containing a dotted nucleus, the mitochondrial network is polarized such that functional mitochondria reside in the central region, while damaged mitochondria are selectively targeted for removal; these damaged mitochondria are actively transported along tubulin-based microtubules toward the plasma membrane at the cell rear by the motor protein KIF5B, anchored to the actin cytoskeleton at the cell cortex via the adaptor protein Myosin19, and then undergo Drp1-mediated fission to produce fragments that are packaged into migrasomes at the tips of retraction fibers and ultimately expelled from the cell, acting as a conserved mechanism that allows diverse cell types to eliminate damaged mitochondria in response to various stressors and maintain cellular homeostasis

Automatic matches of the figure's words to Homo sapiens gene names (unchecked): TFAM, BNIP3, PHB2, ATF5, ATF4, SHE
